conserved hypothetical protein (PA5473); also called yjbB

Organism: Pseudomonas aeruginosa PAO1
Location: Cytoplasmic Membrane
General function: sodium-dependent phosphate transport
Specific function: sodium-dependent phosphate transmembrane transporter activity